Text mining of the figure suggests these Homo sapiens genes: CYCS, SLC25A4, SPIC, NDUFB3, COX7A1, NDUFB9, NDUFB2, COX17, COX11, NDUFB1, NDUFB10, NDUFB5, COX15, NDUFV3, NDUFS6, UCP1, SLC25A6, SDHA, SDHB, UCP2, MT-CO3, SDHC, UCP3, NDUFS8, NDUFA3, NDUFC2, SURF1, NDUFAB1, NDUFS4, NDUFV2, AN

Caption: A GenMAPP view of energy production pathway in MCF-7 and ZR75-1 cells. Common genes are denoted by an* and significant genes with a fold change of ≥5 and ≤-5 were taken. Genes in the GO list were rearranged with GenMAPP to depict electron transport in (a) ZR75-1 and (b) MCF-7 cells.
Paper: An integrated analysis of genes and pathways exhibiting metabolic differences between estrogen receptor positive breast cancer cells. Soma Mandal, et al. BMC Cancer. 2007;7:181-181. PMC2148057, Figure 5
Pathway figure: GenMAPP view of energy production pathway in MCF-7 and ZR75-1 cells
